vicianin bioactivation (MetaCyc pathway; reactions matched in BKMS-react)

1. (R)-mandelonitrile = cyanide + benzaldehyde
   enzyme: (R)-mandelonitrile lyase (EC 4.1.2.10) [Arabidopsis thaliana HNL, At1g73050]; hydroxymandelonitrile lyase (EC 4.1.2.11); aliphatic (R)-hydroxynitrile lyase (EC 4.1.2.46); (S)-hydroxynitrile lyase (EC 4.1.2.47); aromatic (R)-hydroxynitrile lyase (EC 4.1.2.B6)
   note: natural substrates
   ids: KEGG R01767; MetaCyc MANDELONITRILE-LYASE-RXN; SABIO-RK 15344,1865; BRENDA BR6436,BS368134
2. (R)-vicianin + H2O = mandelonitrile + vicianose
   enzyme: vicianin beta-glucosidase (EC 3.2.1.119)
   note: natural substrates
   ids: KEGG R03642; MetaCyc VICIANIN-BETA-GLUCOSIDASE-RXN; BRENDA BR48184,BS393819
Gene names in square brackets are Swiss-Prot proteins with that EC number.